# Homoprotocatechuate degradation, homoprotocatechuate => 2-oxohept-3-enedioate
KEGG module M00533
Class: Pathway modules > Amino acid metabolism > Aromatic amino acid metabolism

## Reaction steps
Step 1: 3,4-Dihydroxyphenylacetate => 2-Hydroxy-5-carboxymethylmuconate semialdehyde. 3,4-Dihydroxyphenylacetate + Oxygen <=> 2-Hydroxy-5-carboxymethylmuconate semialdehyde (R03303, EC 1.13.11.15); catalysed by 3,4-dihydroxyphenylacetate 2,3-dioxygenase (hpaD, hpcB, K00455).
Step 2: 2-Hydroxy-5-carboxymethylmuconate semialdehyde => 5-Carboxymethyl-2-hydroxymuconate. 2-Hydroxy-5-carboxymethylmuconate semialdehyde + NAD+ + H2O <=> 5-Carboxymethyl-2-hydroxymuconate + NADH + H+ (R04418, EC 1.1.1.312, 1.2.1.60); catalysed by 5-carboxymethyl-2-hydroxymuconic-semialdehyde dehydrogenase (hpaE, hpcC, K00151).
Step 3: 5-Carboxymethyl-2-hydroxymuconate => 5-Carboxy-2-oxohept-3-enedioate. 5-Carboxymethyl-2-hydroxymuconate <=> 5-Carboxy-2-oxohept-3-enedioate (R04379, EC 5.3.3.10); catalysed by 5-carboxymethyl-2-hydroxymuconate isomerase (hpaF, hpcD, K01826).
Step 4: 5-Carboxy-2-oxohept-3-enedioate => 2-Hydroxyhepta-2,4-dienedioate. 5-Carboxy-2-oxohept-3-enedioate <=> 2-Hydroxyhepta-2,4-dienedioate + CO2 (R04380, EC 4.1.1.68); catalysed by 5-oxopent-3-ene-1,2,5-tricarboxylate decarboxylase / 2-hydroxyhepta-2,4-diene-1,7-dioate isomerase (hpaG, K05921).
Step 5: 2-Hydroxyhepta-2,4-dienedioate => 2-Oxohept-3-enedioate. 2-Oxohept-3-enedioate <=> 2-Hydroxyhepta-2,4-dienedioate (R04134, EC 5.3.3.-); catalysed by 5-oxopent-3-ene-1,2,5-tricarboxylate decarboxylase / 2-hydroxyhepta-2,4-diene-1,7-dioate isomerase (hpaG, K05921).

## Required orthologs, block by block
Step 1: 3,4-dihydroxyphenylacetate 2,3-dioxygenase (hpaD, hpcB, K00455)
Step 2: 5-carboxymethyl-2-hydroxymuconic-semialdehyde dehydrogenase (hpaE, hpcC, K00151)
Step 3: 5-carboxymethyl-2-hydroxymuconate isomerase (hpaF, hpcD, K01826)
Step 4: 5-oxopent-3-ene-1,2,5-tricarboxylate decarboxylase / 2-hydroxyhepta-2,4-diene-1,7-dioate isomerase (hpaG, K05921)

## Logical definition
K00455 K00151 K01826 K05921

## Pathways
- Tyrosine metabolism (map00350)
- Metabolic pathways (map01100)
- Microbial metabolism in diverse environments (map01120)
- Degradation of aromatic compounds (map01220)

## Reaction modules
- RM012  Dihydroxylation and meta-cleavage of aromatic ring, type 3a
